Rfx1 (regulatory factor X, 1 (influences HLA class II expression))
Mus musculus, TRRUST v2

Content: regulatory links found by sentence-based text mining and checked by hand

Repressed targets (1):
- Map1a (microtubule-associated protein 1 A): PMID 12411430

Targets, direction not stated (1):
- Fgf1 (fibroblast growth factor 1): PMID 20189986
